# chloroacetanilide N-alkylformylase
KEGG ortholog K22325
Symbol: cndA
EC: 1.14.15.23

[Functional classification]
* KEGG Orthology (KO) > Not Included in Pathway or Brite > Unclassified: metabolism > Enzymes with EC numbers
* Enzymes > 1. Oxidoreductases > 1.14  Acting on paired donors, with incorporation or reduction of molecular oxygen > 1.14.15  With reduced iron-sulfur protein as one donor, and incorporation of one atom of oxygen into the other donor > 1.14.15.23  chloroacetanilide N-alkylformylase

[Cross-references]
* COG: COG4638

[References]
* Chen Q et al. Novel three-component Rieske non-heme iron oxygenase system catalyzing the N-dealkylation of chloroacetanilide herbicides in sphingomonads DC-6 and DC-2. Appl Environ Microbiol 80:5078-85 (2014) doi:10.1128/AEM.00659-14
